# ryjB

Organism: Escherichia coli K-12 MG1655
Source: RegulonDB 14.5
Location: 4527977-4528066, forward strand
Promoter sequences: the transcription start is the capital letter

Genes in order:
1. ryjB (b4624): small RNA RyjB

Transcription units:
- ryjB, from promoter ryjBp (sigma70), start 0 from ryjB, sequence ccacggcctgacgccagtcggtggctttacgttgtgcctgtacccatttaatatcgttaaTcatccgtcgttgactccatg. Strong evidence, PMID 15718303, 34967409.
